Organism: Nitrosococcus oceani (strain ATCC 19707 / BCRC 17464 / JCM 30415 / NCIMB 11848 / C-107)

Sub-pathway: S-adenosyl-L-methionine from L-methionine
Step 1 of 1: S-adenosylmethionine synthase, gene metK (Noc_2678), UniProt Q3J7R5, EC 2.5.1.6
  L-methionine + ATP + H2O = S-adenosyl-L-methionine + phosphate + diphosphate [RHEA:21080]
  Cofactors: Mg(2+), K(+)
  Location: Cytoplasm
  Function: Catalyzes the formation of S-adenosylmethionine (AdoMet) from methionine and ATP. The overall synthetic reaction is composed of two sequential steps, AdoMet formation and the subsequent tripolyphosphate hydrolysis which occurs prior to release of AdoMet from the enzyme.
  Evidence for the pathway: by sequence model

Pathway: S-adenosyl-L-methionine biosynthesis (amino-acid biosynthesis) in Nitrosococcus oceani (strain ATCC 19707 / BCRC 17464 / JCM 30415 / NCIMB 11848 / C-107).
